3-O-beta-D-glucopyranosyl-spinasterol
Mus musculus, Comparative Toxicogenomics Database, MeSH C504840

Interactions in context:
- 3-O-beta-D-glucopyranosyl-spinasterol inhibits the reaction [Lipopolysaccharides results in increased phosphorylation of and results in increased degradation of CHUK protein] (PMID 22595195)
- 3-O-beta-D-glucopyranosyl-spinasterol inhibits the reaction [Lipopolysaccharides results in increased phosphorylation of IKBKB protein] (PMID 22595195)
- 3-O-beta-D-glucopyranosyl-spinasterol inhibits the reaction [Lipopolysaccharides results in increased expression of and results in increased secretion of IL1B protein] (PMID 22595195)
- 3-O-beta-D-glucopyranosyl-spinasterol inhibits the reaction [Lipopolysaccharides results in increased expression of IL1B mRNA] (PMID 22595195)
- 3-O-beta-D-glucopyranosyl-spinasterol inhibits the reaction [Lipopolysaccharides results in increased expression of and results in increased secretion of IL6 protein] (PMID 22595195)
- 3-O-beta-D-glucopyranosyl-spinasterol inhibits the reaction [Lipopolysaccharides results in increased expression of IL6 mRNA] (PMID 22595195)
- 3-O-beta-D-glucopyranosyl-spinasterol inhibits the reaction [Lipopolysaccharides results in increased phosphorylation of MAPK1 protein] (PMID 22595195)
- 3-O-beta-D-glucopyranosyl-spinasterol inhibits the reaction [Lipopolysaccharides results in increased phosphorylation of MAPK3 protein] (PMID 22595195)
- 3-O-beta-D-glucopyranosyl-spinasterol inhibits the reaction [Lipopolysaccharides results in increased phosphorylation of MAPK8 protein] (PMID 22595195)
- 3-O-beta-D-glucopyranosyl-spinasterol inhibits the reaction [Lipopolysaccharides results in increased phosphorylation of NFKBIA protein] (PMID 22595195)
- 3-O-beta-D-glucopyranosyl-spinasterol inhibits the reaction [Lipopolysaccharides results in increased expression of NOS2 mRNA] (PMID 22595195)
- 3-O-beta-D-glucopyranosyl-spinasterol inhibits the reaction [Lipopolysaccharides results in increased expression of NOS2 protein] (PMID 22595195)
- 3-O-beta-D-glucopyranosyl-spinasterol inhibits the reaction [Lipopolysaccharides affects the localization of RELA protein] (PMID 22595195)
- 3-O-beta-D-glucopyranosyl-spinasterol inhibits the reaction [Lipopolysaccharides results in increased expression of and results in increased secretion of TNF protein] (PMID 22595195)
- 3-O-beta-D-glucopyranosyl-spinasterol inhibits the reaction [Lipopolysaccharides results in increased expression of TNF mRNA] (PMID 22595195)

Effects on cell and tissue processes:
- 3-O-beta-D-glucopyranosyl-spinasterol inhibits the reaction [Lipopolysaccharides results in increased NIK/NF-kappaB signaling], in RAW 264.7 Cells (PMID 22595195)
- 3-O-beta-D-glucopyranosyl-spinasterol inhibits the reaction [Lipopolysaccharides results in increased positive regulation of cytokine production involved in inflammatory response], in RAW 264.7 Cells (PMID 22595195)
- 3-O-beta-D-glucopyranosyl-spinasterol inhibits the reaction [Lipopolysaccharides results in increased positive regulation of cytokine production involved in inflammatory response], in Serum (PMID 22595195)
